Pathway: L-lysine biosynthesis via DAP pathway
Organism: Shouchella clausii (strain KSM-K16) (Alkalihalobacillus clausii)

Class: Amino-acid biosynthesis

Sub-pathway: (S)-tetrahydrodipicolinate from L-aspartate
Step 4 of 4: 4-hydroxy-tetrahydrodipicolinate reductase, gene dapB (ABC1916), UniProt Q5WGQ4, EC 1.17.1.8
  (S)-2,3,4,5-tetrahydrodipicolinate + NAD(+) + H2O = (2S,4S)-4-hydroxy-2,3,4,5-tetrahydrodipicolinate + NADH + H(+) [RHEA:35323]
  (S)-2,3,4,5-tetrahydrodipicolinate + NADP(+) + H2O = (2S,4S)-4-hydroxy-2,3,4,5-tetrahydrodipicolinate + NADPH + H(+) [RHEA:35331]
  Location: Cytoplasm
  Evidence for the pathway: by sequence model

Sub-pathway: LL-2,6-diaminopimelate from (S)-tetrahydrodipicolinate (acetylase route)
Step 1 of 3: 2,3,4,5-tetrahydropyridine-2,6-dicarboxylate N-acetyltransferase, gene dapH (ABC2433), UniProt Q5WF92, EC 2.3.1.89
  (S)-2,3,4,5-tetrahydrodipicolinate + acetyl-CoA + H2O = L-2-acetamido-6-oxoheptanedioate + CoA [RHEA:13085]
  Function: Catalyzes the transfer of an acetyl group from acetyl-CoA to tetrahydrodipicolinate.
  Evidence for the pathway: by sequence model
Step 3 of 3: N-acetyldiaminopimelate deacetylase, gene ABC2431, UniProt Q5WF94, EC 3.5.1.47
  N-acetyl-(2S,6S)-2,6-diaminopimelate + H2O = (2S,6S)-2,6-diaminopimelate + acetate [RHEA:20405]
  Evidence for the pathway: by sequence model
